One subsystem of Published model iRS1597, a genome-scale metabolic model of Arabidopsis thaliana: 2 reactions and 2 genes.
The model file names no subsystems; reactions are grouped by the subsystem or pathway that their identifiers have in BiGG, VMH, KEGG or MetaCyc, so a group may be only a fragment of its pathway.

- Acetyl-CoA + Acetoacetate ⇌ (S)-3-Hydroxy-3-methylglutaryl-CoA in the cytoplasm. (S)-3-hydroxy-3-methylglutaryl-CoA acetoacetate-lyase, encoded by AT2G26800.
- H2O + Acetyl-CoA + Acetoacetyl-CoA ⇌ CoA + H+ + (S)-3-Hydroxy-3-methylglutaryl-CoA in the cytoplasm. acetyl-CoA:acetoacetyl-CoA C-acetyltransferase, encoded by HMGS [AT4G11820].

Subsystem: Synthesis and degradation of ketone bodies